PHK group
Oryctolagus cuniculus, Phospho.ELM

Substrates and sites (4):
- PHKA1 (phosphorylase kinase regulatory subunit alpha 1): S972 LSGKEFGVERSVRPTDSNVSP; S985 PTDSNVSPAISIHEIGAVGAT; S1007 TERTGIMQLKSEIKQVEFRRL; PMID 2108025
- P02646: S77 ERRGEKGRALSTRCQPLELAG; PMID 157897
- P02641: S2 MSDEEVEHVEEQ; S170 EDLKKKKALSSMGANYSSYLA; S177 ALSSMGANYSSYLAKADQKRG; PMID 849266
- TNNI2 (troponin I2, fast skeletal type): T12 GDEEKRNRAITARRQHLKSVM; PMID 157897
